Curated chemical-gene interactions, Comparative Toxicogenomics Database
Organism: Meriones unguiculatus

Interactions in context:
- the compound inhibits the reaction [Benzo(a)pyrene results in increased expression of IL1B protein] (PMID 21447443)
- the compound inhibits the reaction [beta Carotene promotes the reaction [Benzo(a)pyrene results in increased expression of IL1B protein]] (PMID 21447443)
- the compound inhibits the reaction [Benzo(a)pyrene results in increased expression of TNF protein] (PMID 21447443)
- the compound inhibits the reaction [beta Carotene promotes the reaction [Benzo(a)pyrene results in increased expression of TNF protein]] (PMID 21447443)

Compound: Quercetin (MeSH D011794)
